N-Acetyl-D-glucosaminyldiphosphodolichol
KEGG compound C04500
Also called: N-Acetyl-D-glucosaminyl-diphosphodolichol

## Properties
Formula: C28H51NO12P2(C5H8)n

## Reactions
UDP-N-acetyl-alpha-D-glucosamine + Dolichyl phosphate <=> UMP + N-Acetyl-D-glucosaminyldiphosphodolichol (R01007, EC 2.7.8.15)
UDP-N-acetyl-alpha-D-glucosamine + N-Acetyl-D-glucosaminyldiphosphodolichol <=> UDP + N,N'-Diacetylchitobiosyldiphosphodolichol (R04494, EC 2.4.1.141)

## Pathways
N-Glycan biosynthesis (map00510)
Metabolic pathways (map01100)

## Classification
Lipids > PR  Prenol lipids > PR03 Polyprenols > PR0309 Dolichol diphosphates

## Comment
Same as: G00001

## Cross-references
PubChem: 7114
ChEBI: 18278
